Riboflavin biosynthesis in Rhizorhabdus wittichii (strain DSM 6014 / CCUG 31198 / JCM 15750 / NBRC 105917 / EY 4224 / RW1) (Sphingomonas wittichii)

Class: Cofactor biosynthesis

Sub-pathway: riboflavin from 2-hydroxy-3-oxobutyl phosphate and 5-amino-6-(D-ribitylamino)uracil
Step 1 of 2: 6,7-dimethyl-8-ribityllumazine synthase, gene ribH (Swit_2446), UniProt A5V939, EC 2.5.1.78
  (2S)-2-hydroxy-3-oxobutyl phosphate + 5-amino-6-(D-ribitylamino)uracil = 6,7-dimethyl-8-(1-D-ribityl)lumazine + phosphate + 2 H2O + H(+) [RHEA:26152]
  Evidence for the pathway: by sequence model
